Histone-arginine methyltransferase CARM1 (gene CARM1, UniProt Q86X55, HMDBP09009, locus 19p13.2); also called Coactivator-associated arginine methyltransferase 1, Protein arginine N-methyltransferase 4

Organism: Homo sapiens
EC: 2.1.1.319
Location: Nucleus; Cytoplasm
General function: Involved in pathogenesis
Specific function: Methylates (mono- and asymmetric dimethylation) the guanidino nitrogens of arginyl residues in several proteins involved in DNA packaging, transcription regulation, pre-mRNA splicing, and mRNA stability. Recruited to promoters upon gene activation together with histone acetyltransferases from EP300/P300 and p160 families, methylates histone H3 at 'Arg-17' (H3R17me), forming mainly asymmetric dimethylarginine (H3R17me2a), leading to activate transcription via chromatin remodeling. During nuclear hormone receptor activation and TCF7L2/TCF4 activation, acts synergically with EP300/P300 and either one of the p160 histone acetyltransferases NCOA1/SRC1, NCOA2/GRIP1 and NCOA3/ACTR or CTNNB1/beta-catenin to activate transcription. During myogenic transcriptional activation, acts together with NCOA3/ACTR as a coactivator for MEF2C. During monocyte inflammatory stimulation, acts together with EP300/P300 as a coactivator for NF-kappa-B. Acts as coactivator for PPARG, promotes adipocyte differentiation and the accumulation of brown fat tissue. Plays a role in the regulation of pre-mRNA alternative splicing by methylation of splicing factors. Also seems to be involved in p53/TP53 transcriptional activation. Methylates EP300/P300, both at 'Arg-2142', which may loosen its interaction with NCOA2/GRIP1, and at 'Arg-580' and 'Arg-604' in the KIX domain, which impairs its interaction with CREB and inhibits CREB-dependent transcriptional activation. Also methylates arginine residues in RNA-binding proteins PABPC1, ELAVL1 and ELAV4, which may affect their mRNA-stabilizing properties and the half-life of their target mRNAs.
Domains: PRMT5 (PF05185), CARM1 (PF11531)

Reactions:
S-Adenosylmethionine + arginine-[histone] = S-Adenosylhomocysteine + N(omega)-methyl-arginine-[histone] (experimental data)

Associated metabolites:
S-Adenosylmethionine; S-Adenosylhomocysteine; Dimethylarginine

Gene Ontology:
Biological process: regulation of intracellular estrogen receptor signaling pathway; small molecule metabolic process; virus-host interaction; cellular lipid metabolic process; regulation of transcription, DNA-dependent; transcription, DNA-dependent; positive regulation of cell proliferation; response to cAMP; regulation of growth plate cartilage chondrocyte proliferation; positive regulation of fat cell differentiation; pathogenesis; endochondral bone morphogenesis; histone H3-R2 methylation; intracellular steroid hormone receptor signaling pathway; negative regulation of protein binding
Cellular component: cytosol; nucleoplasm
Component: cell part; intracellular part; cytoplasm
Function: transferase activity, transferring one-carbon groups; methyltransferase activity; transferase activity; catalytic activity
Molecular function: ligand-dependent nuclear receptor transcription coactivator activity; histone methyltransferase activity (H3-R17 specific); transcription regulatory region DNA binding; histone acetyl-lysine binding; beta-catenin binding; protein-arginine omega-N asymmetric methyltransferase activity
Process: multi-organism process; pathogenesis

References:
PMID 15489334, PMID 15731352, PMID 19413330, PMID 17974005, PMID 15057824, PMID 15471871, PMID 12237300, PMID 15221992, PMID 17005681, PMID 16497732